Organisms with evidence: Sinningia cardinalis, Zea mays
Source: MetaCyc

Reaction steps:
1. (2S)-naringenin + NADPH + H+ => apiforol + NADP+ (EC 1.1.1.234)
   enzyme: naringenin 4-reductase (cv sm), gene not recorded (protein dihydroflavonol 4-reductase/flavanone 4-reductase); inhibited by p-hydroxymercuribenzoate, o-phenanthroline
   enzyme: naringenin 4-reductase (cv Pirat), gene not recorded (protein dihydroflavonol 4-reductase/flavanone 4-reductase); inhibited by o-phenanthroline, p-hydroxymercuribenzoate
   enzyme: naringenin 4-reductase [Sinningia cardinalis], encoded by DFR/FNR (Q6EFA4); inhibited by p-chloromercuribenzoate
   enzyme: naringenin 4-reductase [Zea mays], encoded by A1 (P51108)
2. apiforol + 2-oxoglutarate + oxygen => apigeninidin + succinate + CO2 + 2 H2O (EC 1.14.20.-)
   enzyme: apiforol oxygenase, gene not recorded
3. UDP-α-D-glucose + apigeninidin => apigeninidin 5-O-glucoside + UDP + H+ (EC 2.4.1.-)
   enzyme: apigeninidin 5-O-glucosyltransferase [Sinningia cardinalis], encoded by UGT5 (D7URL9)

Genes (3): DFR/FNR, A1, UGT5

This is the pathway apigeninidin 5-O-glucoside biosynthesis

Identifier: PWY-7253
Pathway class: Anthocyanin Biosynthesis
Linked pathways: (2S)-naringenin -> luteolin biosynthesis
Expected taxonomic range: Viridiplantae
Expected taxonomic range: Viridiplantae
